tuliposide B-converting enzyme
Rhea reaction RHEA:38655

Enzyme classification: EC 4.2.99.23, tuliposide B-converting enzyme
Equation: 6-tuliposide B = tulipalin B + D-glucose
Participants:
- 6-tuliposide B: CHEBI:87124; formula C11H18O9, charge 0; SMILES C=C(C(=O)OC[C@H]1OC(O)[C@H](O)[C@@H](O)[C@@H]1O)[C@H](O)CO
- tulipalin B: CHEBI:87123; formula C5H6O3, charge 0; SMILES C=C1C(=O)OC[C@@H]1O
- D-glucose [D-glucopyranose]: CHEBI:4167; formula C6H12O6, charge 0; SMILES OC[C@H]1OC(O)[C@H](O)[C@@H](O)[C@@H]1O
Reaction SMILES (left to right): C=C(C(=O)OC[C@H]1OC(O)[C@H](O)[C@@H](O)[C@@H]1O)[C@H](O)CO>>C=C1C(=O)OC[C@@H]1O.OC[C@H]1OC(O)[C@H](O)[C@@H](O)[C@@H]1O
Status: approved, chemically balanced.
Cross-references: KEGG R11215; MetaCyc RXN-16963

Enzymes curated in Swiss-Prot (1 proteins, 1 organisms):
- Tulipa gesneriana (Garden tulip): TCEB1, Tuliposide B-converting enzyme 1, amyloplastic (A0A0H5BMX5; experimental; PMID:25997073)

Literature: PMID:25997073
